Organism: Homo sapiens

Regulation collected from pathway and interaction resources:
- CD320 (CD320 antigen) acts on [this gene product] [Cellinker; PMID 32589946]
- KIR2DL5A (Killer cell immunoglobulin-like receptor 2DL5A) acts on [this gene product] [Cellinker; PMID 32589946]
- MYC (Myc proto-oncogene protein) activates [this gene product] [SPIKE; PMID 17093053]
- FOXP3 (Forkhead box protein P3) regulates transcription of [this gene product] [HTRIdb; PMID 20554955]
- Small molecules without a cited paper, each acts on [this gene product]: 3385 [CancerDrugsDB]

Intercellular roles and location: adhesion, cell adhesion, intracellular, plasma membrane, transmembrane, transmembrane predicted

Target: TMEM167A
Identifier: Q8TBQ9
Protein name: Protein kish-A